MNXR115102: acetylgalactosaminyl-O-glycosyl-glycoprotein beta-1,3-N-acetylglucosaminyltransferase

Reaction: UDP + H(+) + core 3 = UDP-N-acetyl-alpha-D-glucosamine + a Tn antigen
Mass and charge balanced.
Compounds:
- UDP (MNXM1102128; chebi:58223), C9H11N2O12P2, charge -3, SMILES O=C1C=CN([C@@H]2O[C@H](COP(=O)([O-])OP(=O)([O-])[O-])[C@@H](O)[C@H]2O)C(=O)N1
- H(+) (MNXM1; mnx:PROTON), H, charge 1, SMILES [H+]
- core 3 (MNXM730520; metacycM:GLUCOSAMINYL-13-N-ETCETERA-GALACTOSAMINY), C19H30N3O12*3, charge 0, SMILES [*]N[C@H](C([*])=O)C([*])O[C@H]1O[C@H](CO)[C@H](O)[C@H](O[C@@H]2O[C@H](CO)[C@@H](O)[C@H](O)[C@H]2NC(C)=O)[C@H]1NC(C)=O
- UDP-N-acetyl-alpha-D-glucosamine (MNXM1104529; chebi:57705), C17H25N3O17P2, charge -2, SMILES CC(=O)N[C@H]1[C@@H](OP(=O)([O-])OP(=O)([O-])OC[C@H]2O[C@@H](N3C=CC(=O)NC3=O)[C@H](O)[C@@H]2O)O[C@H](CO)[C@@H](O)[C@@H]1O
- a Tn antigen (MNXM739754; metacycM:D-Gal-NAc--Glycoproteins), C11H17N2O7*3, charge 0, SMILES [*]N[C@H](C([*])=O)C([*])O[C@H]1O[C@H](CO)[C@H](O)[C@H](O)[C@H]1NC(C)=O
EC numbers: 2.4.1.147 (acetylgalactosaminyl-O-glycosyl-glycoprotein beta-1,3-N-acetylglucosaminyltransferase)

The same reaction in each source database:
- MetaCyc 2.4.1.147-RXN: UDP-N-acetyl-alpha-D-glucosamine + a Tn antigen => core 3 + H+ + UDP
